Organism: Escherichia coli K-12 MG1655
Source: EcoCyc 27.1

Steps:
1. H2O + NAD+ + IMP <=> H+ + NADH + XMP (EC 1.1.1.205)
   enzyme: inosine 5'-monophosphate dehydrogenase, encoded by guaB (b2508); activated by Rb+, ammonium, K+, Cs+; inhibited by ppGpp (competitive), GMP (competitive), 4-hydroxybenzaldehyde (uncompetitive), ribavirin-5'-monophosphate, ATP, XMP (competitive), 3-deaza-GMP, nitric oxide; Km IMP 21 µM, NAD+ 210 µM, IMP 61 µM, NAD+ 2000 µM, IMP 14 µM, IMP 11.1 µM, NAD+ 330 µM; kcat IMP 0.97 /s, IMP 13 /s; evidence: experimental, PMID 1103737, 2866193, 44191, 4901353, 4938039, 4309153, 4354743, 6108211, 6112982, 6117328, 8555204, 9341229, 9718319, 10683258, 10933797, 12213477, 12639549, 31532038, 32133408. Note: IMP dehydrogenase is activated by certain monovalent cations. K+ is the most effective activator, followed by Rb+ and NH4+. Cs+ is the least effective activator. This K+ activation is competitively inhibited by Li+, Na+, Ca2+ and Mg2+. Li+ is a noncompetitive inhibitor with respect to IMP and a competitive inhibitor with respect to NAD. [PMID 10683258]   A variety of purine nucleotides are competitive inhibitors; their Ki vaules were determined in [PMID 4309153]. NAD+ is inhibitory at concentrations above 4 mM [PMID 9341229].  Results in [PMID 1033766] were obtained with enzyme purified from E. coli B.
2. H2O + L-glutamine + XMP + ATP => 2 H+ + L-glutamate + GMP + diphosphate + AMP (EC 6.3.5.2)
   enzyme: xanthosine-5'-phosphate:L-glutamine amido-ligase (AMP-forming), encoded by guaA (b2507); cofactors: Mg2+; inhibited by acivicin, N2-hydroxyguanosine 5'-monophosphate (competitive), psicofuranine (irreversible), 3-bromopyruvate, tris, p-chloromercuribenzoate, diphosphate (competitive), 6-diazo-5-oxonorleucine (irreversible), 5,5'-dithio-bis-2-nitrobenzoate; Km L-glutamine 1600 µM, XMP 53 µM, XMP 14 µM; kcat XMP 23 /s, L-glutamine 7.5 /s, L-glutamine 13.7 /s; evidence: experimental, PMID 9890911, 23841499, 24434004. Note: Early assays of the enzymatic activity (e.g. [PMID 4613384, 189701, 235520, 18463, 164459, 4560421, 3907701]) were performed with enzyme purified from E. coli B 96, a purine-requiring derivative of E. coli B.
3. GMP + ATP <=> GDP + ADP (EC 2.7.4.8)
   enzyme: guanylate kinase, encoded by gmk (b3648); cofactors: Mg2+; activated by ammonium, K+; inhibited by dXMP, IMP, dGTP (competitive), GTP (competitive), guanosine (competitive), AMP, GDP (competitive); evidence: experimental, PMID 8390989. Note: The data from [PMID 5333666] are for E. coli B. Some assays described in this publication utilized dGMP as substrate.  Guanylate kinase from E. coli K-12 showed a positive cooperativity for GDP synthesis, with a sigmoidal response to GMP concentration [PMID 8390989]. However, later work did not show cooperativity toward GMP [PMID 16140325].
4. GDP + ATP => GTP + ADP (EC 2.7.4.6)
   enzyme: GDP kinase, encoded by ndk (b2518); evidence: experimental, PMID 214126
   enzyme: GDP kinase, encoded by adk (b0474); evidence: experimental, PMID 8650159, 23376345
5. GDP + a reduced thioredoxin => dGDP + an oxidized thioredoxin + H2O (EC 1.17.4.1)
   enzyme: GDP reductase, encoded by nrdB (b2235) + nrdA (b2234); evidence: experimental, PMID 357894. Note: Glutaredoxin may substitute for thioredoxin in the reaction.  The reduction of GDP by purified enzyme from Escherichia coli strain KK546 has been shown using a coupled spectrophotometric assay in which the oxidation of NADPH was measured [PMID 357894].
6. GDP + a reduced NrdH glutaredoxin-like protein => dGDP + an oxidized NrdH glutaredoxin-like protein + H2O (EC 1.17.4.1)
   enzyme: 2'-deoxyguanosine 5'-diphosphate:oxidized NrdH glutaredoxin-like protein oxidoreductase, encoded by nrdF (b2676) + nrdE (b2675); evidence: computational, experimental, PMID 7809142, 16771665
7. dGDP + ATP => dGTP + ADP (EC 2.7.4.6)
   enzyme: dGDP kinase, encoded by adk (b0474); evidence: experimental, PMID 8650159
   enzyme: dGDP kinase, encoded by ndk (b2518); evidence: computational, PMID 4364654. Note: This reaction was demonstrated using enzyme purified from Salmonella enterica serovar Typhimurium (Salmonella typhimurium) [PMID 4364654].
   follows step 5
8. formate + GTP + H+ => dGTP + CO2 + H2O (EC 1.1.98.6)
   enzyme: GTP reductase, encoded by nrdD (b4238); activated by dTTP; inhibited by dATP; Km GTP 400 µM; evidence: experimental, PMID 7929317, 7568012

Genes (13): guaB, guaA, gmk, ndk, adk, nrdB, nrdA, nrdF, nrdE, nrdD, trxC, trxA, nrdH

Pathway name: superpathway of guanosine nucleotides de novo biosynthesis II

Identifier: PWY-6125
Pathway class: Purine Nucleotides De Novo Biosynthesis
Part of: superpathway of purine nucleotides de novo biosynthesis II
Sub-pathways: guanosine deoxyribonucleotides de novo biosynthesis II; guanosine ribonucleotides de novo biosynthesis
Linked pathways: GMP -> guanine and guanosine salvage I; IMP -> Inosine-5'-phosphate Biosynthesis
Evidence: experimental

Summary:
General Background

De novo biosynthesis of purines starts with the synthesis of IMP which can be converted to all other purines. In E. coli IMP is synthesized in a total of 11 enzymatic reactions in which the purine ring is formed by stepwise addition of small molecules to 5-phospho-α-D-ribose-1-phosphate (PRPP). The first five reactions are shown in pathways 5-aminoimidazole ribonucleotide biosynthesis I and 5-aminoimidazole ribonucleotide biosynthesis II which illustrate the alternative use of two phosphoribosylglycinamide formyltransferases encoded by purN and purT. The last six reactions leading to IMP are shown in pathway inosine-5'-phosphate biosynthesis I. IMP can then be converted to guanosine nucleotides as shown in this pathway, or adenosine nucleotides as shown in pathway superpathway of guanosine nucleotides de novo biosynthesis II.

About This Pathway

The conversion of IMP to GMP is catalyzed by the consecutive action of inosine 5'-monophosphate dehydrogenase and GMP synthetase encoded by guaB and guaA, respectively. The former enzyme is the first committed step in GMP synthesis. The latter enzyme catalyzes the replacement of an oxygen atom at the 2-position of XMP with an amino group, utilizing either L-glutamine or ammonia. The specific kinase product of gene gmk converts GMP to GDP. GMP can also be supplied by a salvage pathway as indicated by the pathway link. However, rapidly growing cells may require more GMP than can be supplied by the salvage pathway (reviewed in [PMID 19480389]).

Both GDP and GTP can be converted to the deoxy forms of the nucleotide. GTP is converted to dGTP by anaerobic ribonucleoside-triphosphate reductase, while GDP can be converted to dGDP by either ribonucleoside-diphosphate reductase 1 or ribonucleoside-diphosphate reductase 2. Finally, nucleoside diphosphate kinase can also convert dGDP to dGTP.

In bacteria, genetic studies have indicated that the majority of de novo purine biosynthetic genes are unlinked, but may act as a single unit of regulation controlled by the PurR repressor protein [PMID 2404765].

Review: Jensen, K.F., G. Dandanell, B. Hove-Jensen, and M. Willemoes (2008) "Nucleotides, Nucleosides and Nucleobases" EcoSal 3.6.2
